RHEA:31671: dTDP-3-amino-3,6-dideoxy-alpha-D-glucopyranose N,N-dimethyltransferase

Enzyme classification: EC 2.1.1.235, dTDP-3-amino-3,6-dideoxy-alpha-D-glucopyranose N,N-dimethyltransferase
Equation: dTDP-3-amino-3,6-dideoxy-alpha-D-glucose + 2 S-adenosyl-L-methionine = dTDP-alpha-D-mycaminose + 2 S-adenosyl-L-homocysteine + 2 H(+)
Participants:
- dTDP-3-amino-3,6-dideoxy-alpha-D-glucose [dTDP-3-azaniumyl-3,6-dideoxy-α-D-glucose(1−)]: CHEBI:63265; formula C16H26N3O14P2, charge -1; SMILES Cc1cn([C@H]2C[C@H](O)[C@@H](COP(=O)([O-])OP(=O)([O-])O[C@H]3O[C@H](C)[C@@H](O)[C@H]([NH3+])[C@H]3O)O2)c(=O)[nH]c1=O
- 2 x S-adenosyl-L-methionine [S-adenosyl-L-methionine zwitterion]: CHEBI:59789; formula C15H23N6O5S, charge 1; SMILES C[S+](CC[C@H]([NH3+])C(=O)[O-])C[C@H]1O[C@@H](n2cnc3c(N)ncnc32)[C@H](O)[C@@H]1O
- dTDP-alpha-D-mycaminose [dTDP-α-D-mycaminose(1−)]: CHEBI:63268; formula C18H30N3O14P2, charge -1; SMILES Cc1cn([C@H]2C[C@H](O)[C@@H](COP(=O)([O-])OP(=O)([O-])O[C@H]3O[C@H](C)[C@@H](O)[C@H]([NH+](C)C)[C@H]3O)O2)c(=O)[nH]c1=O
- 2 x S-adenosyl-L-homocysteine [S-adenosyl-L-homocysteine zwitterion]: CHEBI:57856; formula C14H20N6O5S, charge 0; SMILES Nc1ncnc2c1ncn2[C@@H]1O[C@H](CSCC[C@H]([NH3+])C(=O)[O-])[C@@H](O)[C@H]1O
- 2 x H(+) [hydron]: CHEBI:15378; formula H, charge 1; SMILES [H+]
Reaction SMILES (left to right): CC1=CN([C@H]2C[C@H](O)[C@@H](COP(=O)([O-])OP(=O)([O-])O[C@H]3O[C@H](C)[C@@H](O)[C@H]([NH3+])[C@H]3O)O2)C(=O)NC1=O.C[S+](CC[C@H]([NH3+])C(=O)[O-])C[C@H]1O[C@@H](N2C=NC3=C2N=CN=C3N)[C@H](O)[C@@H]1O.C[S+](CC[C@H]([NH3+])C(=O)[O-])C[C@H]1O[C@@H](N2C=NC3=C2N=CN=C3N)[C@H](O)[C@@H]1O>>CC1=CN([C@H]2C[C@H](O)[C@@H](COP(=O)([O-])OP(=O)([O-])O[C@H]3O[C@H](C)[C@@H](O)[C@H]([NH+](C)C)[C@H]3O)O2)C(=O)NC1=O.NC1=NC=NC2=C1N=CN2[C@@H]1O[C@H](CSCC[C@H]([NH3+])C(=O)[O-])[C@@H](O)[C@H]1O.NC1=NC=NC2=C1N=CN2[C@@H]1O[C@H](CSCC[C@H]([NH3+])C(=O)[O-])[C@@H](O)[C@H]1O.[H+].[H+]
Status: approved, chemically balanced.
Cross-references: MetaCyc RXN-12772; KEGG R06439

Enzymes curated in Swiss-Prot (1 proteins, 1 organisms):
- Streptomyces fradiae (Streptomyces roseoflavus): tylM1, dTDP-3-amino-3,6-dideoxy-alpha-D-glucopyranose N,N-dimethyltransferase (P95748; experimental; PMID:12119032)

Literature: PMID:12119032, PMID:21142177
